Pathway figure: IGF-1 activation of the survival PI3K/AKT pathway
Paper: ERRATUM. Mol Med. 2008 Jul-Aug;14(7-8):538-538. PMC2464318, F7

Caption: In this model, IGF-I peptide binds to IGF-IR to induce tyrosine autophosphorylation and phosphorylation of its adaptor protein Shc. Phosphorylated Shc then is associated with the Grb2-mSOS complex to activate p21/Ras, which leads to proliferation by activation of the Ras/Raf/MAPK pathway. The IGF-I and IGF-IR complex also autophosphorylates its docking protein IRS-I, which, in turn, activates the survival PI3K/AKT pathway. However, on the basis of our studies, this pathway appears not to be playing a major role in leiomyoma growth. IRS-I also may recruit Grb2, but it appears that the Shc-Grb2 pathway is the predominant activator of p21/Ras in IGF-IR signaling in UtLM cells and uterine leiomyoma tissue.
